OptFlux repository model iCyj826: Pantothenate and CoA biosynthesis
Organism: an organism that the file does not name
11 reactions and 11 genes.
The model file names no subsystems; reactions are grouped by the subsystem or pathway that their identifiers have in BiGG, VMH, KEGG or MetaCyc, so a group may be only a fragment of its pathway.

reaction | equation | compartment | EC | gene rule | PMID
2-Acetolactate pyruvate-lyase (carboxylating) | CO2 + ALCTT <=> 2 Pyruvate + H+ | cytosol | 2.2.1.6 | Cyan7822_5298 and Cyan7822_0349 and Cyan7822_2835 | -
[Acyl-carrier-protein] 4'-pantetheine-phosphohydrolase | H2O + ACP => H+ + Phosphopantetheine + apo-ACP | cytosol | 3.1.4.14 | Cyan7822_3479 | -
ATP:pantetheine-4'-phosphate adenylyltransferase | H+ + ATP + Phosphopantetheine <=> PPi + Dephospho-CoA | cytosol | 2.7.7.3 | Cyan7822_3385 | -
ATP:dephospho-CoA 3'-phosphotransferase | ATP + Dephospho-CoA => ADP + CoA | cytosol | 2.7.1.24 | Cyan7822_2499 | -
ATP:pantothenate 4'-phosphotransferase | ATP + PAN => ADP + 4-phosphopantothenate | cytosol | 2.7.1.33 | Cyan7822_3473 | -
(R)-4'-Phosphopantothenate:L-cysteine ligase | ATP + L-Cysteine + 4-phosphopantothenate => PPi + AMP + (R)-4'-Phosphopantothenoyl-L-cysteine | cytosol | 6.3.2.5 | Cyan7822_3710 | -
N-[(R)-4'-Phosphopantothenoyl]-L-cysteine carboxy-lyase | H+ + (R)-4'-Phosphopantothenoyl-L-cysteine => CO2 + Phosphopantetheine | cytosol | 4.1.1.36 | Cyan7822_3710 | -
phosphopantothenate-cysteine ligase | L-Cysteine + CTP + 4-phosphopantothenate => PPi + CMP + (R)-4'-Phosphopantothenoyl-L-cysteine | cytosol | 6.3.2.5 | Cyan7822_3710 | -
2,3-Dihydroxy-3-methylbutanoate hydro-lyase | 2,3-Dihydroxy-isovalerate => H2O + 3-Methyl-2-oxobutanoate | cytosol | 4.2.1.9 | Cyan7822_2212 | -
5,10-Methylenetetrahydrofolate:3-methyl-2-oxobutanoate | H2O + 5-10-Methylenetetrahydrofolate + 3-Methyl-2-oxobutanoate => Tetrahydrofolate + 2-Dehydropantoate | cytosol | 2.1.2.11 | Cyan7822_2073 | -
(R)-Pantoate:NADP+ 2-oxidoreductase | H+ + NADPH + 2-Dehydropantoate => NADP + Pantoate | cytosol | 1.1.1.169 | Cyan7822_1639 | -